One subsystem of OptFlux repository model iCY1106, a genome-scale metabolic model of an organism that the file does not name: 4 reactions and 8 genes.

- ubiquinone + Flavin adenine dinucleotide reduced -> ubiquinol + Flavin adenine dinucleotide oxidized in the mitochondrion. Electron-transferring-flavoprotein dehydrogenase (EC 1.5.5.1), encoded by (MA-120-35) or (MA-101-58) or (MA-090-377).
- ubiquinol + 0.5 oxygen -> ubiquinone + water in the mitochondrion. alternative oxidase (EC 1.10.3.11), encoded by MA-213-489.
- adenosine 5'-triphosphate [cytoplasm] + water [cytoplasm] + sodium [cytoplasm] -> adenosine 5'-diphosphate [cytoplasm] + orthophosphate [cytoplasm] + sodium [extracellular]. Na+-exporting ATPase (EC 3.6.3.7), encoded by MA-189-221.
- adenosine 5'-diphosphate [cytoplasm] + orthophosphate [cytoplasm] + adenosine 5'-triphosphate [mitochondrion] -> adenosine 5'-triphosphate [cytoplasm] + orthophosphate [mitochondrion] + adenosine 5'-diphosphate [mitochondrion]. ADP,ATP carrier protein, encoded by (MA-153-62) or (MA-213-231) or (MA-184-267).

Subsystem: Energy metabolism